PARP3 (poly(ADP-ribose) polymerase family member 3)
Homo sapiens, PhosphoSitePlus regulatory sites

Protein type: DNA repair, damage; EC 2.4.2.30; Transferase
UniProt: Q9Y6F1

Modified sites with a known effect (1):
- S461 phosphorylation: TDNPSLKsPPPGFDS | domain PARP | process: DNA repair, induced | PMID 25886813
